Compound: (12E)-Labda-8(17),12,14-triene
KEGG compound C21729

Properties
- Formula: C20H32
- Exact mass: 272.2504
- Mol weight: 272.47

Reactions
- Copalyl diphosphate <=> (12E)-Labda-8(17),12,14-triene + Diphosphate (R11860, EC 4.2.3.193)

Classification
- Lipids > PR  Prenol lipids > PR01 Isoprenoids > PR0104 C20 isoprenoids (diterpenes) > PR010403 Labdane and halimane diterpenoids

Cross-references
- PubChem: 350078306
